AntC, Glycosyltransferase (MITE MITE0000268; genpept WJP00495.1)

Transfers variable sugar moieties to antaraglycone.

Reaction 1: glycosylation. Transfer of two vancosamine moieties to the C-13 and C-13' positions of antaraglycone, yielding Antarmycin C.
  CC1/C=C/C=C/C(=O)OC(C(C)C(O)C(C)C2(O)CC(O)C(C)C(C)O2)C(C)/C=C/C=C/C(=O)OC1C(C)C(O)C(C)C1(O)CC(O)C(C)C(C)O1 => CC1C=CC=CC(=O)OC(C(C)C(O)C(C)C2(O)CC(OC3CC(C)(N)C(O)C(C)O3)C(C)C(C)O2)C(C)C=CC=CC(=O)OC1C(C)C(O)C(C)C1(O)CC(OC2CC(C)(N)C(O)C(C)O2)C(C)C(C)O1 (Conversion of antaraglycone to Antarmycin C.) [intermediate]
  reaction SMARTS: [#6:1]-[#6:2]1-[#6:36](-[#6:37](-[#6:39](-[#6:41](-[#6:43]2(-[#8:52]-[#6:50](-[#6:51])-[#6:48](-[#6:49])-[#6:46](-[#8:47])-[#6:45]-2)-[#8:44])-[#6:42])-[#8:40])-[#6:38])-[#8:35]-[#6:33](=[#8:34])-[#6:32]=[#6:31]-[#6:30]=[#6:29]-[#6:27](-[#6:28])-[#6:10](-[#6:11](-[#6:13](-[#6:15](-[#6:17]2(-[#8:26]-[#6:24](-[#6:25])-[#6:22](-[#6:23])-[#6:20](-[#8:21])-[#6:19]-2)-[#8:18])-[#6:16])-[#8:14])-[#6:12])-[#8:9]-[#6:7](=[#8:8])-[#6:6]=[#6:5]-[#6:4]=[#6:3]-1>>[#6:1]-[#6:2]1-[#6:36](-[#6:37](-[#6:39](-[#6:41](-[#6:43]2(-[#8:52]-[#6:50](-[#6:51])-[#6:48](-[#6:49])-[#6:46](-[#8:47]-[#6]3-[#8]-[#6](-[#6])-[#6](-[#6](-[#7])(-[#6])-[#6]-3)-[#8])-[#6:45]-2)-[#8:44])-[#6:42])-[#8:40])-[#6:38])-[#8:35]-[#6:33](=[#8:34])-[#6:32]=[#6:31]-[#6:30]=[#6:29]-[#6:27](-[#6:28])-[#6:10](-[#6:11](-[#6:13](-[#6:15](-[#6:17]2(-[#8:26]-[#6:24](-[#6:25])-[#6:22](-[#6:23])-[#6:20](-[#8:21]-[#6]3-[#6]-[#6](-[#7])(-[#6])-[#6](-[#8])-[#6](-[#6])-[#8]-3)-[#6:19]-2)-[#8:18])-[#6:16])-[#8:14])-[#6:12])-[#8:9]-[#6:7](=[#8:8])-[#6:6]=[#6:5]-[#6:4]=[#6:3]-1
  EC 2.4.1
  evidence: Heterologous expression, Knock-out studies; doi:10.1021/jacsau.4c00912
Reaction 2: glycosylation. Transfer of two rhamnose moieties to the C-13 and C-13' positions of antaraglycone, yielding Antarmycin B. Observed in the delta-antB3 mutant strain.
  CC1/C=C/C=C/C(=O)OC(C(C)C(O)C(C)C2(O)CC(O)C(C)C(C)O2)C(C)/C=C/C=C/C(=O)OC1C(C)C(O)C(C)C1(O)CC(O)C(C)C(C)O1 => CC1C=CC=CC(=O)OC(C(C)C(O)C(C)C2(O)CC(OC3OC(C)C(O)C(O)C3O)C(C)C(C)O2)C(C)C=CC=CC(=O)OC1C(C)C(O)C(C)C1(O)CC(OC2OC(C)C(O)C(O)C2O)C(C)C(C)O1 (Conversion of antaraglycone to Antarmycin B.) [intermediate]
  reaction SMARTS: [#6:1]-[#6:2]1-[#6:36](-[#6:37](-[#6:39](-[#6:41](-[#6:43]2(-[#8:52]-[#6:50](-[#6:51])-[#6:48](-[#6:49])-[#6:46](-[#8:47])-[#6:45]-2)-[#8:44])-[#6:42])-[#8:40])-[#6:38])-[#8:35]-[#6:33](=[#8:34])-[#6:32]=[#6:31]-[#6:30]=[#6:29]-[#6:27](-[#6:28])-[#6:10](-[#6:11](-[#6:13](-[#6:15](-[#6:17]2(-[#8:26]-[#6:24](-[#6:25])-[#6:22](-[#6:23])-[#6:20](-[#8:21])-[#6:19]-2)-[#8:18])-[#6:16])-[#8:14])-[#6:12])-[#8:9]-[#6:7](=[#8:8])-[#6:6]=[#6:5]-[#6:4]=[#6:3]-1>>[#6:1]-[#6:2]1-[#6:36](-[#6:37](-[#6:39](-[#6:41](-[#6:43]2(-[#8:52]-[#6:50](-[#6:51])-[#6:48](-[#6:49])-[#6:46](-[#8:47]-[#6]3-[#8]-[#6](-[#6])-[#6](-[#6](-[#8])-[#6]-3-[#8])-[#8])-[#6:45]-2)-[#8:44])-[#6:42])-[#8:40])-[#6:38])-[#8:35]-[#6:33](=[#8:34])-[#6:32]=[#6:31]-[#6:30]=[#6:29]-[#6:27](-[#6:28])-[#6:10](-[#6:11](-[#6:13](-[#6:15](-[#6:17]2(-[#8:26]-[#6:24](-[#6:25])-[#6:22](-[#6:23])-[#6:20](-[#8:21]-[#6]3-[#6](-[#8])-[#6](-[#8])-[#6](-[#8])-[#6](-[#6])-[#8]-3)-[#6:19]-2)-[#8:18])-[#6:16])-[#8:14])-[#6:12])-[#8:9]-[#6:7](=[#8:8])-[#6:6]=[#6:5]-[#6:4]=[#6:3]-1
  EC 2.4.1
  evidence: Heterologous expression, Knock-out studies; doi:10.1021/jacsau.4c00912

References: doi:10.1021/jacsau.4c00912